Healthy donor faecal microbiota transplantation (FMT) in ameliorating endometriosis via acetate‐mediated JAK1/STAT3 activation and macrophage reprogramming
Gut Microbiota‐Derived Acetate Ameliorates Endometriosis via JAK1/STAT3‐Mediated M1 Macrophage Polarisation. Yunyun Xu, et al. Microb Biotechnol. 2025 Aug;18(8). PMC12310558, F8

Mechanism of healthy donor faecal microbiota transplantation (FMT) in ameliorating endometriosis via acetate‐mediated JAK1/STAT3 activation and macrophage reprogramming. FMT from healthy donors enriches beneficial gut microbiota (increased Firmicutes, increased Lactobacillus), specifically elevating acetate levels in the gut and ectopic lesions. Acetate enhances intestinal barrier integrity by upregulating tight junction proteins (increased ZO‐1, Occludin, Claudin‐1 and Claudin‐5) and reducing intestinal permeability markers (DAO and IFABP). Within lesions, acetate activates the JAK1/STAT3 signalling pathway, driving macrophage polarisation toward the M1 phenotype (increased iNOS and CD86) while suppressing M2 polarisation (decreased Arg1 and CD206), ultimately inhibiting ectopic lesion growth. Conversely, FMT from endometriosis patients exacerbates dysbiosis (decreased Firmicutes and Lactobacillus), reduces acetate production, impairs barrier function, fails to activate JAK1/STAT3, and promotes M2‐dominant inflammation, accelerating disease progression

Automatic matches of the figure's words to Homo sapiens gene names (unchecked): DAO, JAK1, ARG1
